Glycine Metabolism (SMP0002320, PW002398)

Organism: Saccharomyces cerevisiae
Category: Metabolite Pathway / Metabolic

Summary
The biosynthesis of glycine begins with 3-phospho-D-glycerate being metabolize into 3-phosphohydroxypyruvate through a 3-phosphoglycerate dehydrogenase. The resulting compound 3-phosphohydroxypyruvate is transaminated into 3-phospho-L-serine through a phosphoserine transaminase. This is followed by 3-phospho-L-serine being dephosphorylated through a phosphoserine phosphatase resulting in the release of a phosphate and Serine which can then be used to synthesize glycine through a serine hydroxymethyltransferase. Serine can also be incorporated into the mitochondrion and then serine can then be used to synthesize glycine through a mitochondrial serine hydroxymethyltransferase. Glycine is then used to synthesize formic acid by first being metabolized into 5,10 methylene THF, which is transformed into a 5,10 methenyltetrahydrofolate , followed by an N10 formyl tetrahydrofolate and lastly formic acid, all through a mitochondrial C1-tetrahydrofolate synthase. Glycine can also be synthesized from threonine through a threonine aldolase resulting in the release of acetaldehyde and glycine. Glycine can also be synthesized from glyoxylate interacting with alanine through a glyoxylate aminotransferase resulting in the release of glycine and pyruvic acid.

Reactions
1. L-Threonine => Glycine + Acetaldehyde; catalyst: Threonine aldolase (GLY1); EC 4.1.2.48
2. Glyoxylic acid + L-Alanine => Glycine + Pyruvic acid; catalyst: Alanine--glyoxylate aminotransferase 1 (AGX1); EC 2.6.1.44
3. 3-Phosphoglyceric acid + NAD => NADH + Hydrogen Ion + Phosphohydroxypyruvic acid; catalyst: 3-phosphoglycerate dehydrogenase (SER3, SER33); EC 1.1.1.95
4. L-Glutamic acid + Phosphohydroxypyruvic acid => Oxoglutaric acid + DL-O-Phosphoserine; catalyst: Phosphoserine aminotransferase (SER1); EC 2.6.1.52
5. Water + DL-O-Phosphoserine => L-Serine + Phosphate; catalyst: phosphoserine phosphatase (SER2); EC 3.1.3.3
6. Transport: L-Serine [Cytosol] => L-Serine [Mitochondrion]; transporter: Sideroflexin FSF1 (FSF1)
7. Tetrahydrofolic acid + L-Serine => Water + 5,10-Methylene-THF + Glycine; catalyst: Serine hydroxymethyltransferase (SHM2); EC 2.1.2.1
8. 5,10-Methylene-THF + NADP => 5,10-Methenyltetrahydrofolic acid + NADPH; catalyst: mitochondrial C1-tetrahydrofolate synthase (MIS1); EC 1.5.1.5,3.5.4.9, 6.3.4.3
9. 5,10-Methenyltetrahydrofolic acid + Water => Hydrogen Ion + 10-Formyltetrahydrofolate; catalyst: mitochondrial C1-tetrahydrofolate synthase (MIS1)
10. Adenosine diphosphate + 10-Formyltetrahydrofolate + Phosphate => Tetrahydrofolic acid + Formic acid + Adenosine triphosphate; catalyst: mitochondrial C1-tetrahydrofolate synthase (MIS1)
11. Tetrahydrofolic acid + L-Serine => Water + 5,10-Methylene-THF + Glycine; catalyst: Serine hydroxymethyltransferase, mitochondrial (SHM1); EC 2.1.2.1
12. Tetrahydrofolic acid + Glycine => 5,10-Methylene-THF + Ammonium; catalyst: Aminomethyltransferase, mitochondrial (GCV1); EC 2.1.2.10

Linked pathways
Endocytosis

Proteins
D-3-phosphoglycerate dehydrogenase 1 (SER3, P40054); D-3-phosphoglycerate dehydrogenase 2 (SER33, P40510); Sideroflexin FSF1 (FSF1, Q12029); Alanine--glyoxylate aminotransferase 1 (AGX1, P43567); Threonine aldolase (GLY1, P37303); Serine hydroxymethyltransferase, mitochondrial (SHM1, P37292); Serine hydroxymethyltransferase (SHM2, P37291); mitochondrial C1-tetrahydrofolate synthase (MIS1, P09440); Aminomethyltransferase, mitochondrial (GCV1, P48015); phosphoserine phosphatase (SER2, P42941); Phosphoserine aminotransferase (SER1, P33330)

Metabolites
10-Formyltetrahydrofolate; 3-Phosphoglyceric acid; 5,10-Methenyltetrahydrofolic acid; 5,10-Methylene-THF; Acetaldehyde; Adenosine diphosphate; Adenosine triphosphate; Ammonium; DL-O-Phosphoserine; Formic acid; Glycine; Glyoxylic acid; Hydrogen Ion; L-Alanine; L-Glutamic acid; L-Serine; L-Threonine; NAD; NADH; NADP; NADPH; Oxoglutaric acid; Phosphate; Phosphohydroxypyruvic acid; Pyruvic acid; Tetrahydrofolic acid; Water

References
PMID 14745783, PMID 9398220, PMID 9151955, PMID 9163906, PMID 2836393, PMID 12525494, PMID 7498764, PMID 30442778, PMID 9169870, PMID 24374639, PMID 14562106, PMID 9169868, PMID 7553933, PMID 8017107, PMID 9169874, PMID 8904340